ModelSEED biochemistry: reactions without an EC number (Secondary Database) (part 11 of 15)

2686 reactions.

rxn13168 | Model-specific reaction, involved in the elongation of fatty acids | 3-hydroxy-C24-CoA <=> H2O + trans-2-C24-CoA | BiGG Uelo_6; not balanced as written (CPDFORMERROR)
rxn13169 | Model-specific reaction, involved in the elongation of fatty acids | 3-hydroxy-C26-CoA <=> H2O + trans-2-C26-CoA | BiGG Uelo_7; not balanced as written (CPDFORMERROR)
rxn13174 | Alkaline ceramidase YDC1 | H2O + Ceramide <=> Sphinganine | BiGG YDC1_1, YPC1_1; not balanced as written (MI:C:-1/H:2/O:-2/R:-1|CI:1)
rxn13175 | Alkaline ceramidase YDC1 | H2O + Ceramide II <=> Phytosphingosine | BiGG YDC1_2, YPC1_2; not balanced as written (MI:C:-1/O:-2/R:-1|CI:1)
rxn13184 | 1,6-beta-glucan synthase | UDP-glucose <=> UDP + H+ + 1,6-beta-D-Glucan | BiGG 16GS; not balanced as written (MI:C:12/H:22/O:11)
rxn13187 | 2-hexaprenyl-3-methyl-6-methoxy-1,4-benzoquinone monooxygenase, mitochondrial | 0.5 O2 + 2-Hexaprenyl-3-methyl-6-methoxy-1,4-benzoquinone => H+ + 2-Hexaprenyl-3-methyl-5-hydroxy-6-methoxy-1,4-benzoquinone | BiGG 2HPMMBQMOm; also called 2-hexaprenyl-3-methyl-6-methoxy-1,4-benzoquinone monooxygenase
rxn13200 | 3-Isopropylmalate 3-methyltransferase | S-Adenosyl-L-methionine + 3-Isopropylmalate <=> S-Adenosyl-homocysteine + 3-isopropylmalate-methyl-ester | BiGG 3IPM3MT
rxn13203 | 3-Methyl-2-oxobutanoate decarboxylase | H+ + 3-Methyl-2-oxobutanoate <=> CO2 + 2-methylpropanal | BiGG 3MOBDC
rxn13204 | 3-Hexaprenyl-4,5-dihydroxybenzoate hydroxylase, mitochondrial | 0.5 O2 + 3-Hexaprenyl-4-hydroxybenzoate => 3-Hexaprenyl-4,5-dihydroxybenzoate | dG'0 -46.8 +/- 0.6 kcal/mol (eQuilibrator); BiGG 3OPHB5Hm; also called 3-Hexaprenyl-4,5-dihydroxybenzoate hydroxylase
rxn13207 | 4-hydroxybenzoyl-CoA formation | H2O + NAD + CoA + 4-Coumaroyl-CoA <=> NADH + Acetyl-CoA + H+ + 4-hydroxybenoyl-CoA | BiGG 4HBZCOAFm
rxn13208 | 4-hydroxybenzoate formation | H2O + 4-hydroxybenoyl-CoA <=> CoA + H+ + 4-Hydroxybenzoate | BiGG 4HBZFm
rxn13216 | Isobutyl acetate-hydrolyzing esterase | H2O + isobutyl acetate <=> Acetate + H+ + Isobutyl alcohol | BiGG ACHLE2
rxn13217 | Ethyl acetate-hydrolyzing esterase | H2O + Acetic ester <=> Acetate + H+ + Ethanol | BiGG ACHLE3; not balanced as written (MI:C:2/H:5/R:-1)
rxn13218 | trans-aconitate 3-methyltransferase | S-Adenosyl-L-methionine + trans-Aconitate <=> S-Adenosyl-homocysteine + E-3-carboxyl-2-pentenedioate 5-methyl ester | BiGG ACON3MT
rxn13222 | aldehyde dehydrogenase (2-methylbutanol, NAD) | NADH + H+ + 2-Methylbutanal <=> NAD + 2-methyl-1-butanol | BiGG ALCD22xi, ALCD22xim
rxn13223 | aldehyde dehydrogenase (2-methylbutanol, NADP) | NADPH + H+ + 2-Methylbutanal <=> NADP + 2-methyl-1-butanol | BiGG ALCD22yi
rxn13224 | aldehyde dehydrogenase (isobutyl alcohol, NAD) | NADH + H+ + 2-methylpropanal <=> NAD + Isobutyl alcohol | BiGG ALCD23xi, ALCD23xim
rxn13225 | aldehyde dehydrogenase (isobutyl alcohol, NADP) | NADPH + H+ + 2-methylpropanal <=> NADP + Isobutyl alcohol | BiGG ALCD23yi
rxn13234 | C-22 sterol desaturase (NAD) | NADH + O2 + H+ + 5,7,24(28)-Ergostatrienol => 2 H2O + NAD + 5,7,22,24(28)-Ergostatetraenol | BiGG C22STDSx
rxn13241 | chitin deacetylase | H2O + Chitin <=> Acetate + H+ + Chitosan + Chitin(n-1) | BiGG CHTNDA; not balanced as written (MI:C:28/H:55/N:4/O:20/R:-2|CI:3)
rxn13242 | chitin synthase | UDP-N-acetyl-D-galactosamine + Chitin(n-1) <=> UDP + Chitin | BiGG CHTNS; not balanced as written (MI:C:-16/H:-29/N:-2/O:-11/R:2|CI:-1)
rxn13253 | Endopolygalacturonase (extracellular) | H2O + Pectin <=> D-Galacturonate | BiGG EPGALURSe; also called Endopolygalacturonase; not balanced as written (MI:C:-20/H:-27/O:-18/R:-2|CI:1)
rxn13254 | Acyl-CoA:episterol acyltransferase, yeast-specific | 0.02 Palmitoyl-CoA + 0.03 strcoa + 0.015 Myristoyl-CoA + 0.01 Episterol + 0.655 Hexadecenoyl-CoA + 0.01 Hexacosanoyl-CoA + 0.27 Octadecenoyl-CoA <=> CoA + 0.935 H+ + 0.01 episterol ester, yeast-specific | BiGG EPISTAT_SC
rxn13255 | episterol ester hydrolase, yeast-specific | H2O + 0.01 episterol ester, yeast-specific <=> H+ + 0.02 Palmitate + 0.03 ocdca + 0.015 Myristic acid + 0.01 Episterol + 0.655 hexadecenoate + 0.01 hexacosanoate + 0.27 octadecenoate | BiGG EPISTESTH_SC, EPISTESTH_SCe
rxn13257 | Acyl-CoA:ergosterol acyltransferase, yeast-specific | 0.02 Palmitoyl-CoA + 0.03 strcoa + 0.01 Ergosterol + 0.015 Myristoyl-CoA + 0.655 Hexadecenoyl-CoA + 0.01 Hexacosanoyl-CoA + 0.27 Octadecenoyl-CoA <=> CoA + 0.01 ergosterol-ester | BiGG ERGSTAT_SC; not balanced as written (MI:C:-16.660/H:-30.435/O:-0.990/R:0.010|CI:-0.935)
rxn13258 | ergosterol ester hydrolase, yeast-specific | H2O + 0.01 ergosterol-ester <=> 0.02 Palmitate + 0.03 ocdca + 0.01 Ergosterol + 0.015 Myristic acid + 0.655 hexadecenoate + 0.01 hexacosanoate + 0.27 octadecenoate | BiGG ERGSTESTH_SC, ERGSTESTH_SCe; not balanced as written (MI:C:16.660/H:28.500/O:0.990/R:-0.010|CI:-1)
rxn13260 | UDP-glucose:ergosterol glucosyltransferase | UDP-glucose + Ergosterol <=> UDP + H+ + ergosterol 3-beta-D-glucoside | BiGG ERGSTGLCT
rxn13267 | fatty-acyl-ACP hydrolase | H2O + Octadecynoyl-ACP <=> ACP + octadecadienoate (n-C18:2) | not balanced as written (CI:-2)
rxn13271 | fatty-acid--CoA ligase (octadecynoate) | ATP + CoA + H+ + octadecadienoate (n-C18:2) <=> PPi + AMP + Octadecynoyl-CoA
rxn13281 | fatty acid synthase (n-C14:1) | 3 NADPH + O2 + 4 H+ + Malonyl-CoA + ddca <=> 3 H2O + 3 NADP + CoA + CO2 + tetradecenoate | BiGG FAS141
rxn13287 | Acyl-CoA:fecosterol acyltransferase, yeast-specific | 0.02 Palmitoyl-CoA + 0.03 strcoa + 0.015 Myristoyl-CoA + 0.01 Fecosterol + 0.655 Hexadecenoyl-CoA + 0.01 Hexacosanoyl-CoA + 0.27 Octadecenoyl-CoA <=> CoA + 0.935 H+ + 0.01 fecosterol ester, yeast-specific | BiGG FECOSTAT_SC
rxn13288 | fecosterol ester hydrolase, yeast-specific | H2O + 0.01 fecosterol ester, yeast-specific <=> H+ + 0.02 Palmitate + 0.03 ocdca + 0.01 Fecosterol + 0.015 Myristic acid + 0.655 hexadecenoate + 0.01 hexacosanoate + 0.27 octadecenoate | BiGG FECOSTESTH_SC, FECOSTESTH_SCe
rxn13297 | glucan 1,4-alpha-glucosidase, vacuole | D-Glucose => H2O + Glycogen | BiGG GLCGSDv; also called glucan 1,4-alpha-glucosidase; not balanced as written (MI:C:-18/H:-32/O:-16)
rxn13300 | glycogen synthase (UDPGlc) | UDP-glucose => UDP + H+ + Glycogen | not balanced as written (MI:C:18/H:32/O:16)
rxn13311 | Heme O monooxygenase, mitochondrial | NADH + O2 + hemeO => H2O + NAD + H+ + hemeA | BiGG HEMEOMOm; also called Heme O monooxygenase; not balanced as written (CI:2)
rxn13326 | inositol phosphorylceramide, ceramide-1 (24C) phospholipase C | H2O + 0.01 Inositol phosphorylceramide, ceramide-1 (24C), yeast-specific <=> H+ + Inositol 1-phosphate + Ceramide-1 Sphinganine:n-C24:0) | BiGG IPC124PLC_SC; not balanced as written (MI:C:47.520/H:94.050/N:0.990/O:10.890/P:0.990|CI:-0.990)
rxn13327 | inositol phosphorylceramide, ceramide-1 (26C) phospholipase C | H2O + 0.01 Inositol phosphorylceramide, ceramide-1 (26C), yeast-specific <=> H+ + Inositol 1-phosphate + Ceramide-1 Sphinganine:n-C26:0) | BiGG IPC126PLC_SC; not balanced as written (MI:C:49.500/H:98.010/N:0.990/O:10.890/P:0.990|CI:-0.990)
rxn13328 | inositol phosphorylceramide, ceramide-2 (24C) phospholipase C | H2O + 0.01 Inositol phosphorylceramide, ceramide-2 (24C), yeast-specific <=> H+ + Inositol 1-phosphate + Ceramide-2 Phytosphingosine:n-C24:0) | BiGG IPC224PLC_SC; not balanced as written (MI:C:47.520/H:94.050/N:0.990/O:11.880/P:0.990|CI:-0.990)
rxn13329 | inositol phosphorylceramide, ceramide-2 (26C) phospholipase C | H2O + 0.01 Inositol phosphorylceramide, ceramide-2 (26C), yeast-specific <=> H+ + Inositol 1-phosphate + Ceramide-2 Phytosphingosine:n-C26:0) | BiGG IPC226PLC_SC; not balanced as written (MI:C:49.500/H:98.010/N:0.990/O:11.880/P:0.990|CI:-0.990)
rxn13330 | inositol phosphorylceramide, ceramide-3 (24C) phospholipase C | H2O + 0.01 Inositol phosphorylceramide, ceramide-3 (24C), yeast-specific <=> H+ + Inositol 1-phosphate + Ceramide-3 Phytosphingosine:n-C24:0OH) | BiGG IPC324PLC_SC; not balanced as written (MI:C:47.520/H:94.050/N:0.990/O:12.870/P:0.990|CI:-0.990)
rxn13331 | inositol phosphorylceramide, ceramide-3 (26C) phospholipase C | H2O + 0.01 Inositol phosphorylceramide, ceramide-3 (26C), yeast-specific <=> H+ + Inositol 1-phosphate + Ceramide-3 Phytosphingosine:n-C26:0OH) | BiGG IPC326PLC_SC; not balanced as written (MI:C:49.500/H:98.010/N:0.990/O:12.870/P:0.990|CI:-0.990)
rxn13335 | Acyl-CoA:lanosterol acyltransferase, yeast-specific | 0.02 Palmitoyl-CoA + 0.03 strcoa + 0.01 Lanosterol + 0.015 Myristoyl-CoA + 0.655 Hexadecenoyl-CoA + 0.01 Hexacosanoyl-CoA + 0.27 Octadecenoyl-CoA <=> CoA + 0.935 H+ + 0.01 lanosterol ester, yeast-specific | BiGG LANOSTAT_SC
rxn13336 | lanosterol ester hydrolase, yeast-specific | H2O + 0.01 lanosterol ester, yeast-specific <=> H+ + 0.02 Palmitate + 0.03 ocdca + 0.01 Lanosterol + 0.015 Myristic acid + 0.655 hexadecenoate + 0.01 hexacosanoate + 0.27 octadecenoate | BiGG LANOSTESTH_SC, LANOSTESTH_SCe
rxn13341 | cytochrome P450 lanosterol 14-alpha-demethylase (NAD) | 3 NADH + 3 O2 + 2 H+ + Lanosterol <=> 4 H2O + 3 NAD + Formate + 4,4-dimethylcholesta-8,14,24-trienol | BiGG LNS14DMx
rxn13342 | Lyso-phosphatidylcholine acyltransferase acyltransferase, yeast-specific | 0.27 Palmitoyl-CoA + 0.05 strcoa + 0.06 Lauroyl-CoA + 0.1 Myristoyl-CoA + 0.02 Decanoyl-CoA + 0.17 Hexadecenoyl-CoA + 0.09 Octadecynoyl-CoA + 0.24 Octadecenoyl-CoA + 0.01 1-Acyl-sn-glycerol-3-phosphocholine, yeast-specific <=> CoA + 0.01 Lecithin | BiGG LPCAT_SC; not balanced as written (MI:C:-40.300/H:-78.760/N:-0.990/O:-7.920/P:-0.990/R:0.020|CI:-0.500)
rxn13347 | Mannose-(inositol-P)2-ceramide, ceramide-1 (24C) phospholipase C | H2O + 0.01 mannose-(inositol-P)2-ceramide, ceramide-1 (24C), yeast-specific <=> H+ + Ceramide-1 Sphinganine:n-C24:0) + Mannose-(inositol-P)2 | BiGG MIP2C124PLC_SC; not balanced as written (MI:C:59.400/H:113.850/N:0.990/O:23.760/P:1.980|CI:-1.980)
rxn13348 | Mannose-(inositol-P)2-ceramide, ceramide-1 (26C) phospholipase C | H2O + 0.01 mannose-(inositol-P)2-ceramide, ceramide-1 (26C), yeast-specific <=> H+ + Ceramide-1 Sphinganine:n-C26:0) + Mannose-(inositol-P)2 | BiGG MIP2C126PLC_SC; not balanced as written (MI:C:61.380/H:117.810/N:0.990/O:23.760/P:1.980|CI:-1.980)
rxn13349 | Mannose-(inositol-P)2-ceramide, ceramide-2 (24C) phospholipase C | H2O + 0.01 mannose-(inositol-P)2-ceramide, ceramide-2 (24C), yeast-specific <=> H+ + Ceramide-2 Phytosphingosine:n-C24:0) + Mannose-(inositol-P)2 | BiGG MIP2C224PLC_SC; not balanced as written (MI:C:59.400/H:113.850/N:0.990/O:24.750/P:1.980|CI:-1.980)
rxn13350 | Mannose-(inositol-P)2-ceramide, ceramide-2 (26C) phospholipase C | H2O + 0.01 mannose-(inositol-P)2-ceramide, ceramide-2 (26C), yeast-specific <=> H+ + Ceramide-2 Phytosphingosine:n-C26:0) + Mannose-(inositol-P)2 | BiGG MIP2C226PLC_SC; not balanced as written (MI:C:61.380/H:117.810/N:0.990/O:24.750/P:1.980|CI:-1.980)
rxn13351 | Mannose-(inositol-P)2-ceramide, ceramide-3 (24C) phospholipase C | H2O + 0.01 mannose-(inositol-P)2-ceramide, ceramide-3 (24C), yeast-specific <=> H+ + Ceramide-3 Phytosphingosine:n-C24:0OH) + Mannose-(inositol-P)2 | BiGG MIP2C324PLC_SC; not balanced as written (MI:C:59.400/H:113.850/N:0.990/O:25.740/P:1.980|CI:-1.980)
rxn13352 | Mannose-(inositol-P)2-ceramide, ceramide-3 (26C) phospholipase C | H2O + 0.01 mannose-(inositol-P)2-ceramide, ceramide-3 (26C), yeast-specific <=> H+ + Ceramide-3 Phytosphingosine:n-C26:0OH) + Mannose-(inositol-P)2 | BiGG MIP2C326PLC_SC; not balanced as written (MI:C:61.380/H:117.810/N:0.990/O:25.740/P:1.980|CI:-1.980)
rxn13353 | Mannose-inositol phosphorylceramide, ceramide-1 (24C) phospholipase C | H2O + 0.01 mannose-inositol phosphorylceramide, ceramide-1 (24C), yeast-specific <=> H+ + Ceramide-1 Sphinganine:n-C24:0) + mannose-1D-myo-Inositol 1-phosphate | BiGG MIPC124PLC_SC; not balanced as written (MI:C:53.460/H:103.950/N:0.990/O:15.840/P:0.990|CI:-0.990)
rxn13354 | Mannose-inositol phosphorylceramide, ceramide-1 (26C) phospholipase C | H2O + 0.01 mannose-inositol phosphorylceramide, ceramide-1 (26C), yeast-specific <=> H+ + Ceramide-1 Sphinganine:n-C26:0) + mannose-1D-myo-Inositol 1-phosphate | BiGG MIPC126PLC_SC; not balanced as written (MI:C:55.440/H:107.910/N:0.990/O:15.840/P:0.990|CI:-0.990)
rxn13355 | Mannose-inositol phosphorylceramide, ceramide-2 (24C) phospholipase C | H2O + 0.01 mannose-inositol phosphorylceramide, ceramide-2 (24C), yeast-specific <=> H+ + Ceramide-2 Phytosphingosine:n-C24:0) + mannose-1D-myo-Inositol 1-phosphate | BiGG MIPC224PLC_SC; not balanced as written (MI:C:53.460/H:103.950/N:0.990/O:16.830/P:0.990|CI:-0.990)
rxn13356 | Mannose-inositol phosphorylceramide, ceramide-2 (26C) phospholipase C | H2O + 0.01 mannose-inositol phosphorylceramide, ceramide-2 (26C), yeast-specific <=> H+ + Ceramide-2 Phytosphingosine:n-C26:0) + mannose-1D-myo-Inositol 1-phosphate | BiGG MIPC226PLC_SC; not balanced as written (MI:C:55.440/H:107.910/N:0.990/O:16.830/P:0.990|CI:-0.990)
rxn13357 | Mannose-inositol phosphorylceramide, ceramide-3 (24C) phospholipase C | H2O + 0.01 mannose-inositol phosphorylceramide, ceramide-3 (24C), yeast-specific <=> H+ + Ceramide-3 Phytosphingosine:n-C24:0OH) + mannose-1D-myo-Inositol 1-phosphate | BiGG MIPC324PLC_SC; not balanced as written (MI:C:53.460/H:103.950/N:0.990/O:17.820/P:0.990|CI:-0.990)
rxn13358 | Mannose-inositol phosphorylceramide, ceramide-3 (26C) phospholipase C | H2O + 0.01 mannose-inositol phosphorylceramide, ceramide-3 (26C) <=> H+ + Ceramide-3 Phytosphingosine:n-C26:0OH) + mannose-1D-myo-Inositol 1-phosphate | BiGG MIPC326PLC_SC; not balanced as written (MI:C:55.440/H:107.910/N:0.990/O:17.820/P:0.990|CI:-0.990)
rxn13363 | N-formyltyrosine oxidase | NADPH + H+ + 2 N-Formyl-L-tyrosine <=> NADP + N,N-bisformyl-dityrosine | BiGG NFTYROX
rxn13367 | Alcohol Acetyltransferase (ethanol) | Acetyl-CoA + Ethanol <=> CoA + Acetic ester | BiGG OHACT1; not balanced as written (MI:C:-2/H:-5/R:1)
rxn13369 | Alcohol Acetyltransferase (2-methylbutanol) | Acetyl-CoA + 2-methyl-1-butanol <=> CoA + 2-methylbutyl acetate | BiGG OHACT3
rxn13370 | Alcohol Acetyltransferase (isobutyl alcohol) | Acetyl-CoA + Isobutyl alcohol <=> CoA + isobutyl acetate | BiGG OHACT4
rxn13375 | phosphatidylcholine-diacylglycerol acyltransferase | Lecithin + 1,2-Diacylglycerol, yeast-specific <=> Triglyceride + 1-Acyl-sn-glycerol-3-phosphocholine, yeast-specific | BiGG PCDAGAT; not balanced as written (MI:C:2411/H:4903/N:99/O:693/P:99/R:-1)
rxn13378 | 1-phosphatidylinositol-3,5-bisphosphate 5-phosphatase, yeast-specific | H2O + 0.01 1-Phosphatidyl-1D-myo-inositol 3,5-bisphosphate <=> Phosphate + 0.01 phosphatidyl-1D-myo-3-inositol, yeast-specific | BiGG PI35BP5P_SC; not balanced as written (MI:H:-0.980/O:2.970/P:0.990|CI:-1.970)
rxn13379 | phosphatidylinositol-3-phosphate 5-kinase, yeast-specfic | ATP + 0.01 phosphatidyl-1D-myo-3-inositol, yeast-specific <=> ADP + 0.01 1-Phosphatidyl-1D-myo-inositol 3,5-bisphosphate | BiGG PI3P5K_SC; not balanced as written (MI:H:-0.020/O:-2.970/P:-0.990|CI:0.970)
rxn13380 | 1-phosphatidylinositol-4,5-bisphosphate 5-phosphatase, yeast-specific | H2O + 0.01 Phosphatidylinositol-4,5-bisphosphate <=> Phosphate + 0.01 phosphatidyl-1D-myo-4-inositol, yeast specific | BiGG PI45BP5P_SC; not balanced as written (MI:H:-0.980/O:2.970/P:0.990|CI:-1.970)
rxn13381 | phospholipase B (phosphatidylinositol), yeast-specific (extracellular) | H2O + 0.005 1-Phosphatidyl-myo-inositol <=> 0.27 Palmitate + 0.5 sn-glycero-3-Phospho-1-inositol + 0.05 ocdca + 0.02 Decanoate + 0.06 ddca + 0.1 Myristic acid + 0.17 hexadecenoate + 0.24 octadecenoate + 0.09 octadecadienoate (n-C18:2) | BiGG PLBP1I_SCe; also called phospholipase B (phosphatidylinositol), yeast-specific; not balanced as written (MI:C:20.645/H:37.140/O:6.435/P:0.495/R:-0.010|CI:-1.495)
rxn13382 | phospholipase B (phosphatidylcholine), yeast-specific | H2O + 0.005 Lecithin <=> 0.27 Palmitate + 0.5 Glycerophosphocholine + 0.05 ocdca + 0.02 Decanoate + 0.06 ddca + 0.1 Myristic acid + 0.17 hexadecenoate + 0.24 octadecenoate + 0.09 octadecadienoate (n-C18:2) | BiGG PLBPC_SC; not balanced as written (MI:C:20.150/H:38.130/N:0.495/O:3.960/P:0.495/R:-0.010|CI:-1)
rxn13384 | phospholipase D, yeast-specific | H2O + 0.01 Lecithin <=> Choline + 0.01 Phosphatidate, yeast-specific | BiGG PLD_SC; not balanced as written (MI:C:4.950/H:11.880/N:0.990|CI:0.990)
rxn13386 | diphosphoinositol-1,3,4,6-tetrakisphosphate diphosphohydrolase | H2O + Diphosphoinositol tetrakisphosphate <=> Phosphate + H+ + Inositol 1,3,4,5,6-pentakisphosphate | BiGG PMI1346PH
rxn13387 | diphosphoinositol-1,3,4,6-tetrakisphosphate synthase | ATP + Inositol 1,3,4,5,6-pentakisphosphate <=> ADP + Diphosphoinositol tetrakisphosphate | BiGG PMI1346PS
rxn13395 | sirohydrochlorin dehydrogenase | NADP + Precorrin 2 <=> NADPH + 2 H+ + Sirohydrochlorin | BiGG SHCHD; also called precorrin 2 dehydrogenase
rxn13399 | Squalene epoxidase, endoplasmic reticular (NAD) | NADH + O2 + H+ + Supraene => H2O + NAD + Squalene 2,3-oxide | BiGG SQLErx; also called Squalene epoxidase (NAD)
rxn13401 | Triacylglycerol lipase, yeast-specific | H2O + 0.01 Triglyceride <=> 0.27 Palmitate + 0.05 ocdca + 0.02 Decanoate + 0.06 ddca + 0.1 Myristic acid + 0.01 1,2-Diacylglycerol, yeast-specific + 0.17 hexadecenoate + 0.24 octadecenoate + 0.09 octadecadienoate (n-C18:2) | BiGG TAGL_SC; not balanced as written (MI:C:16.190/H:28.230/O:0.990/R:-0.010|CI:-1)
rxn13410 | L-tyrosine N-formyltransferase | L-Tyrosine + 10-Formyltetrahydrofolate <=> H+ + Tetrahydrofolate + N-Formyl-L-tyrosine | BiGG TYRNFT
rxn13416 | Acyl-CoA:zymosterol acyltransferase, yeast-specific | 0.02 Palmitoyl-CoA + 0.03 strcoa + 0.015 Myristoyl-CoA + 0.01 Zymosterol + 0.655 Hexadecenoyl-CoA + 0.01 Hexacosanoyl-CoA + 0.27 Octadecenoyl-CoA <=> CoA + 0.935 H+ + 0.01 zymosterol ester, yeast-specific | BiGG ZYMSTAT_SC
rxn13417 | zymosterol ester hydrolase, yeast-specific | H2O + 0.01 zymosterol ester, yeast-specific <=> H+ + 0.02 Palmitate + 0.03 ocdca + 0.01 Zymosterol + 0.015 Myristic acid + 0.655 hexadecenoate + 0.01 hexacosanoate + 0.27 octadecenoate | BiGG ZYMSTESTH_SC, ZYMSTESTH_SCe
rxn13419 | 3-hydroxy-2-methylbutyryl-CoA-dehydrogenase | NAD + 3-Hydroxy-2-methyl-butyryl-CoA <=> NADH + 2 H+ + 2-Methylacetoacetyl-CoA
rxn13421 | 3-Hydroxybutyryl-CoA-reductase | NAD + 3-Hydroxybutyryl-CoA <=> NADH + 2 H+ + Acetoacetyl-CoA
rxn13422 | 3-Hydroxyisobutyrate-dehydrogenase | NAD + 3-Hydroxyisobutyrate <=> NADH + H+ + R-Methylmalonate-semialdehyde
rxn13424 | acotinase | H2O + Methyl-isoaconitate <=> Methylisocitrate | BiGG ACN
rxn13425 | 1-hexadecanoyl-sn-glycerol-3-phosphate-O-acyltransferase | H+ + 1-hexadecanoyl-sn-glycerol 3-phosphate + 10methyl stearyoyl-ACP <=> ACP + 1-2-sn-glycerol-3-phosphate-C16-C19 | not balanced as written (CI:-2)
rxn13426 | 1-hexadecanoyl-sn-glycerol-3-phosphate-O-acyltransferase | H+ + 1-Acyl-sn-glycerol 3-phosphate (branched C19:0) + 10methyl stearyoyl-ACP <=> ACP + 1-2-sn-glycerol-3-phosphate-C19-C19 | not balanced as written (CI:-2)
rxn13427 | Butyrl-Coa-acetyl-Coa-transferase | Acetyl-CoA + H+ + Butyrate <=> Acetate + Butyrate-Coa
rxn13428 | biotin-synthase--ala-L-producing | 2 S-Adenosyl-L-methionine + L-Cysteine + Dethiobiotin <=> L-Alanine + 2 L-Methionine + BIOT + 2 Deoxyadenosine | not balanced as written (CI:-2)
rxn13429 | Butyryl-CoA-hydratase | NAD + Butyrate-Coa <=> NADH + 2 H+ + Crotonyl-CoA
rxn13430 | CDP-Diacylglycerol-pyrophostatase--C160--C190 | H2O + cdp diacylglycerol (C16:0, C19:0) <=> CMP + H+ + 1-2-sn-glycerol-3-phosphate-C16-C19
rxn13431 | CDP-Diacylglycerol-pyrophostatase--C190 | H2O + cdp diacylglycerol (C19:0, C19:0) <=> CMP + H+ + 1-2-sn-glycerol-3-phosphate-C19-C19
rxn13432 | Cis-double-bond-1-for-alpha-meroacid | NADPH + H+ + Malonyl-acyl-carrierprotein- + docosanoyl-ACP <=> H2O + NADP + CO2 + ACP + cis-21-tetracosanoyl-ACP | BiGG CDB1AMER
rxn13433 | Cis-double-bond-1-for-methoxy-meroacid-1 | NADPH + H+ + Malonyl-acyl-carrierprotein- + eicosanoyl-ACP <=> H2O + NADP + CO2 + ACP + cis-19-docosanoyl-ACP | BiGG CDB1MMER1
rxn13434 | Cis-double-bond-2-for-alpha-meroacid | NADPH + H+ + Malonyl-acyl-carrierprotein- + cis-21-C38oyl-ACP <=> H2O + NADP + CO2 + ACP + cis-21-cis-37--C38oyl-ACP | BiGG CDB2AMER
rxn13435 | Cis-double-bond-2-for-keto-meroacid-1 | NADPH + H+ + Malonyl-acyl-carrierprotein- + cis-19-C40oyl-ACP <=> H2O + NADP + CO2 + ACP + cis-19-cis-39-C42oyl-ACP | BiGG CDB2KMER1
rxn13436 | Cis-double-bond-2-for-keto-meroacid-2 | NADPH + H+ + Malonyl-acyl-carrierprotein- + cis-19-C42oyl-ACP <=> H2O + NADP + CO2 + ACP + cis-19-cis-41-C44oyl-ACP | BiGG CDB2KMER2
rxn13437 | Cis-double-bond-2-for-methoxy-meroacid-1 | NADPH + H+ + Malonyl-acyl-carrierprotein- + cis-C38oyl-ACP <=> H2O + NADP + CO2 + ACP + cis-19-cis-37-C38oyl-ACP | BiGG CDB2MMER1
rxn13438 | CDP-diacylglycerol-inositon-3-phosphatidyltransferase | L-Inositol + CDP-1,2-dihexadecanoylglycerol <=> CMP + H+ + phosphatidyl-1D-myo-inositol-C160
rxn13440 | carboxymycobactin-Fe3-unloading | iron-III--chelated-carboxymycobactin-T--R8-carbon--final-carbon-is-carboxyl-group <=> Fe+3 + carboxymycobactin-T--R8-carbon--final-carbon-is-carboxyl-group | not balanced as written (MI:Fe:1/H:2|CI:3)
rxn13441 | Cyclopropylation-1-for-alpha-meroacid-1 | 2 S-Adenosyl-L-methionine + cis-21-cis-37--C52oyl-ACP <=> 2 S-Adenosyl-homocysteine + 2 H+ + alpha-meroacyl-1-ACP-2-cyclopropane-rings | BiGG CY1AMER1
rxn13442 | Cyclopropylation-1-for-alpha-meroacid-3 | S-Adenosyl-L-methionine + cis-21-cis-37--C52oyl-ACP <=> S-Adenosyl-homocysteine + H+ + alpha-meroacyl-3-ACP-2-cyclopropane-rings | BiGG CY1AMER3
rxn13443 | Cyclopropylation-1-for-keto-meroacid-1 | S-Adenosyl-L-methionine + keto-meroacid-3-ACP <=> S-Adenosyl-homocysteine + H+ + cis-cyclopropane-keto-meroacid-1-ACP | BiGG CY1KMER1
rxn13444 | Cyclopropylation-1-for-methoxy-meroacid-1 | S-Adenosyl-L-methionine + cis-37-C58oyl-ACP <=> S-Adenosyl-homocysteine + H+ + cis-cyclopropane-methoxy-meroacid-1-ACP | BiGG CY1MMER1
rxn13445 | Cyclopropylation-2-for-keto-meroacid-1 | S-Adenosyl-L-methionine + 19-keto-cis-39-C59oyl-ACP <=> S-Adenosyl-homocysteine + H+ + trans-cyclopropane-keto-meroacid-1-ACP | BiGG CY2KMER1
rxn13446 | Cyclopropylation-2-for-methoxy-meroacid-1 | S-Adenosyl-L-methionine + cis-37-C60oyl-ACP <=> S-Adenosyl-homocysteine + H+ + trans-cyclopropane-methoxy-meroacid-1-ACP | BiGG CY2MMER1
rxn13447 | CDP-diacylglycerol-synthetase--C160--C190 | CTP + 1-2-sn-glycerol-3-phosphate-C16-C19 <=> PPi + cdp diacylglycerol (C16:0, C19:0)
rxn13448 | CDP-diacylglycerol-synthetase--C190--C190 | CTP + 1-2-sn-glycerol-3-phosphate-C19-C19 <=> PPi + cdp diacylglycerol (C19:0, C19:0)
rxn13449 | 1-4-dihydroxy-2-naphthoate-hexaprenyltransferase | all-trans-Hexaprenyl diphosphate + 1-4-Dihydroxy-2-naphthoate <=> CO2 + PPi + H+ + 2-Demethylmenaquinone6 | BiGG DHNAHT; not balanced as written (CI:2)
rxn13450 | Enoyl-CoA-hydratase-1 | H2O + H+ + Tiglyl-CoA <=> 3-Hydroxy-2-methyl-butyryl-CoA
rxn13451 | Elongation-1-for-alpha-meroacid | NADH + NADPH + 2 H+ + Malonyl-acyl-carrierprotein- + eicosanoyl-ACP <=> H2O + NAD + NADP + CO2 + ACP + docosanoyl-ACP | BiGG EL1AMER
rxn13452 | Elongation-1-for-keto-meroacid-1 | 9 NADH + 9 NADPH + 18 H+ + 9 Malonyl-acyl-carrierprotein- + cis-19-docosanoyl-ACP <=> 9 H2O + 9 NAD + 9 NADP + 9 CO2 + 9 ACP + cis-19-C40oyl-ACP | BiGG EL1KMER1
rxn13453 | Elongation-1-for-keto-meroacid-2 | 10 NADH + 10 NADPH + 20 H+ + 10 Malonyl-acyl-carrierprotein- + cis-19-docosanoyl-ACP <=> 10 H2O + 10 NAD + 10 NADP + 10 CO2 + 10 ACP + cis-19-C42oyl-ACP | BiGG EL1KMER2
rxn13454 | Elongation-1-for-methoxy-meroacid-1 | 8 NADH + 8 NADPH + 16 H+ + 8 Malonyl-acyl-carrierprotein- + cis-19-docosanoyl-ACP <=> 8 H2O + 8 NAD + 8 NADP + 8 CO2 + 8 ACP + cis-C38oyl-ACP | BiGG EL1MMER1
rxn13455 | Elongation-2-for-alpha-meroacid | 7 NADH + 7 NADPH + 14 H+ + 7 Malonyl-acyl-carrierprotein- + cis-21-tetracosanoyl-ACP <=> 7 H2O + 7 NAD + 7 NADP + 7 CO2 + 7 ACP + cis-21-C38oyl-ACP | BiGG EL2AMER
rxn13456 | Elongation-2-for-keto-meroacid-1 | 7 NADH + 7 NADPH + 14 H+ + 7 Malonyl-acyl-carrierprotein- + cis-19-cis-39-C42oyl-ACP <=> 7 H2O + 7 NAD + 7 NADP + 7 CO2 + 7 ACP + cis-19-cis-39-C56oyl-ACP | BiGG EL2KMER1
rxn13457 | Elongation-2-for-keto-meroacid-2 | 6 NADH + 6 NADPH + 12 H+ + 6 Malonyl-acyl-carrierprotein- + cis-19-cis-41-C44oyl-ACP <=> 6 H2O + 6 NAD + 6 NADP + 6 CO2 + 6 ACP + cis-19-cis-41-C56oyl-ACP | BiGG EL2KMER2
rxn13458 | Elongation-2-for-methoxy-meroacid-1 | 8 NADH + 8 NADPH + 16 H+ + 8 Malonyl-acyl-carrierprotein- + cis-19-cis-37-C38oyl-ACP <=> 8 H2O + 8 NAD + 8 NADP + 8 CO2 + 8 ACP + cis-19-cis-37-C56oyl-ACP | BiGG EL2MMER1
rxn13459 | Elongation-3-for-alpha-meroacid | 6 NADH + 6 NADPH + 12 H+ + 6 Malonyl-acyl-carrierprotein- + cis-21-cis-37--C38oyl-ACP <=> 6 H2O + 6 NAD + 6 NADP + 6 CO2 + 6 ACP + cis-21-cis-37--C52oyl-ACP | BiGG EL3AMER
rxn13460 | Elongation-3-for-keto-meroacid-1 | 8 NADH + 8 NADPH + 16 H+ + 8 Malonyl-acyl-carrierprotein- + cis-19-cis-39-C42oyl-ACP <=> 8 H2O + 8 NAD + 8 NADP + 8 CO2 + 8 ACP + cis-19-cis-39-C58oyl-ACP | BiGG EL3KMER1
rxn13461 | Elongation-3-for-methoxy-meroacid-1 | 9 NADH + 9 NADPH + 18 H+ + 9 Malonyl-acyl-carrierprotein- + cis-19-cis-37-C38oyl-ACP <=> 9 H2O + 9 NAD + 9 NADP + 9 CO2 + 9 ACP + cis-19-cis-37-C58oyl-ACP | BiGG EL3MMER1
rxn13462 | Fatty-Acid-Ligase-AMP--mycolic-acid | AMP + 2 H+ + alpha-meroacyl-1-ACP-2-cyclopropane-rings <=> ACP + alpha-meroacyl-1-AMP | not balanced as written (CI:-2)
rxn13463 | Fatty-Acid-Ligase-AMP--mycolic-acid | AMP + 2 H+ + cis-39-C58oyl-ACP <=> ACP + cis-39-C58oyl-AMP | BiGG FAMPL10; not balanced as written (CI:-2)
rxn13464 | Fatty-Acid-Ligase-AMP--mycolic-acid | AMP + 2 H+ + alpha-meroacyl-3-ACP-2-cyclopropane-rings <=> ACP + alpha-meroacyl-3-AMP | not balanced as written (CI:-2)
rxn13465 | Fatty-Acid-Ligase-AMP--mycolic-acid | AMP + 2 H+ + cis-cyclopropane-methoxy-meroacid-1-ACP <=> ACP + cis-cyclopropane-methoxy-meroacid-1-AMP | not balanced as written (CI:-2)
rxn13466 | Fatty-Acid-Ligase-AMP--mycolic-acid | AMP + 2 H+ + trans-cyclopropane-methoxy-meroacid-1-ACP <=> ACP + trans-cyclopropane-methoxy-meroacid-1-AMP | not balanced as written (CI:-2)
rxn13467 | Fatty-Acid-Ligase-AMP--mycolic-acid | AMP + 2 H+ + keto-meroacid-3-ACP <=> ACP + keto-meroacid-3-AMP | not balanced as written (CI:-2)
rxn13468 | Fatty-Acid-Ligase-AMP--mycolic-acid | AMP + 2 H+ + cis-cyclopropane-keto-meroacid-1-ACP <=> ACP + cis-cyclopropane-keto-meroacid-1-AMP | BiGG FAMPL6; not balanced as written (CI:-2)
rxn13469 | Fatty-Acid-Ligase-AMP--mycolic-acid | AMP + 2 H+ + trans-cyclopropane-keto-meroacid-1-ACP <=> ACP + trans-cyclopropane-keto-meroacid-1-AMP | BiGG FAMPL7; not balanced as written (CI:-2)
rxn13470 | Fatty-Acid-Ligase-AMP--mycolic-acid | AMP + 2 H+ + keto-meroacid-2-ACP <=> ACP + keto-meroacid-2-AMP | BiGG FAMPL8; not balanced as written (CI:-2)
rxn13471 | Fatty-Acid-Ligase-AMP--mycolic-acid | AMP + 2 H+ + methoxy-meroacyl-ACP-2 <=> ACP + methoxy-meroacyl-AMP-2 | BiGG FAMPL9; not balanced as written (CI:-2)
rxn13472 | Fatty-acid-oxidation--n-C170 | 7 H2O + ATP + 7 NAD + 8 CoA + 7 FAD + heptadecanoate (C17:0) <=> 7 NADH + PPi + AMP + 7 Acetyl-CoA + 7 H+ + Propionyl-CoA + 7 FADH2
rxn13473 | fatty-acid-synthase---tri-methyl-lignoceric-acid | 2 NADPH + 3 H+ + D-methylmalonyl-CoA + tri-methyl behenic acid <=> H2O + 2 NADP + CoA + CO2 + tetra-methyl-lignoceric-acid
rxn13474 | fatty-acid-synthase---penta-methyl-hexacosanoic-acid | 2 NADPH + 3 H+ + D-methylmalonyl-CoA + tetra-methyl-lignoceric-acid <=> H2O + 2 NADP + CoA + CO2 + penta-methyl hexacosanoate
rxn13475 | fatty-acid-synthase---tri-methyl-lignoceric-acid | 2 NADPH + 3 H+ + D-methylmalonyl-CoA + di-methyl behenic acid <=> H2O + 2 NADP + CoA + CO2 + tri-methyl-lignoceric-acid-TB
rxn13476 | fatty-acid-synthase---tetra-methyl-hexacosanoic-acid | 2 NADPH + 3 H+ + D-methylmalonyl-CoA + tri-methyl-lignoceric-acid-TB <=> H2O + 2 NADP + CoA + CO2 + tetra-methyl hexacosanoate
rxn13479 | Isomerase-for-keto-meroacid-2 | S-Adenosyl-L-methionine + 19-keto-cis-41-C57oyl-ACP <=> S-Adenosyl-homocysteine + H+ + keto-meroacid-2-ACP | BiGG ISOKMER2
rxn13480 | Isomerase-for-methoxy-meroacid-2 | S-Adenosyl-L-methionine + cis-41-C58oyl-ACP <=> S-Adenosyl-homocysteine + H+ + methoxy-meroacyl-ACP-2 | BiGG ISOMMER2
rxn13481 | keto-ylation-1-for-keto-meroacid-1 | H2O + S-Adenosyl-L-methionine + cis-19-cis-39-C56oyl-ACP <=> S-Adenosyl-homocysteine + H+ + cis-39-C57oyl-ACP | BiGG KET1KMER1
rxn13482 | keto-ylation-1-for-keto-meroacid-2 | H2O + S-Adenosyl-L-methionine + cis-19-cis-41-C56oyl-ACP <=> S-Adenosyl-homocysteine + H+ + cis-41-C57oyl-ACP | BiGG KET1KMER2
rxn13483 | keto-ylation-2-for-keto-meroacid-1 | NAD + cis-39-C57oyl-ACP <=> NADH + H+ + keto-meroacid-3-ACP | BiGG KET2KMER1
rxn13484 | keto-ylation-2-for-keto-meroacid-2 | NAD + cis-41-C57oyl-ACP <=> NADH + H+ + 19-keto-cis-41-C57oyl-ACP | BiGG KET2KMER2
rxn13485 | Keto-ylation-1-for-keto-meroacid-1 | H2O + S-Adenosyl-L-methionine + cis-19-cis-39-C58oyl-ACP <=> S-Adenosyl-homocysteine + H+ + cis-39-C59oyl-ACP | BiGG KET3KMER1
rxn13486 | Keto-ylation-2-for-keto-meroacid-1 | NAD + cis-39-C59oyl-ACP <=> NADH + H+ + 19-keto-cis-39-C59oyl-ACP | BiGG KET4KMER1
rxn13487 | carboxymycobactin-synthesis | ATP + 2 NADP + 3 O2 + 2 L-Lysine + L-Serine + SALC + (R)-3-Hydroxybutanoate + Octanoyl-CoA <=> 5 H2O + 2 NADPH + ADP + Phosphate + CoA + CO2 + 4 H+ + carboxymycobactin-T--R8-carbon--final-carbon-is-carboxyl-group
rxn13488 | methylcitrate-dehydratase | Methyl-Citrate <=> H2O + Methyl-isoaconitate | BiGG MCID
rxn13489 | methyl-citrate-synthase | H2O + Oxaloacetate + Propionyl-CoA <=> CoA + H+ + Methyl-Citrate | BiGG MCS
rxn13490 | methoxylation-1-for-methoxy-meroacid-1 | H2O + S-Adenosyl-L-methionine + cis-19-cis-37-C56oyl-ACP <=> S-Adenosyl-homocysteine + H+ + cis-37-C57oyl-ACP | BiGG MET1MMER1
rxn13491 | methoxylation-2-for-methoxy-meroacid-1 | S-Adenosyl-L-methionine + cis-37-C57oyl-ACP <=> S-Adenosyl-homocysteine + H+ + cis-37-C58oyl-ACP | BiGG MET2MMER1
rxn13492 | methoxylation-2-for-methoxy-meroacid-2 | S-Adenosyl-L-methionine + cis-41-C57oyl-ACP <=> S-Adenosyl-homocysteine + H+ + cis-41-C58oyl-ACP | BiGG MET2MMER2
rxn13493 | methoxylation-2-for-methoxy-meroacid-3 | S-Adenosyl-L-methionine + cis-39-C57oyl-ACP <=> S-Adenosyl-homocysteine + H+ + cis-39-C58oyl-ACP | BiGG MET2MMER3
rxn13494 | methoxylation-1-for-methoxy-meroacid-1 | H2O + S-Adenosyl-L-methionine + cis-19-cis-37-C58oyl-ACP <=> S-Adenosyl-homocysteine + H+ + cis-37-C59oyl-ACP | BiGG MET3MMER1
rxn13495 | methoxylation-2-for-methoxy-meroacid-1 | S-Adenosyl-L-methionine + cis-37-C59oyl-ACP <=> S-Adenosyl-homocysteine + H+ + cis-37-C60oyl-ACP | BiGG MET4MMER1
rxn13497 | mycolic-acid-conglomeration-flux | alpha-meroacyl-1-mycolate <=> mycolate compounds (all) | not balanced as written (MI:C:-79/H:-155/M:1/O:-3/R:1/Y:1)
rxn13498 | mycolic-acid-conglomeration-flux | keto-meroacid-3-mycolate <=> mycolate compounds (all) | BiGG MYCFLUX10; not balanced as written (MI:C:-82/H:-161/M:1/O:-4/R:1/Y:1)
rxn13499 | mycolic-acid-conglomeration-flux | alpha-meroacyl-3-mycolate <=> mycolate compounds (all) | not balanced as written (MI:C:-78/H:-153/M:1/O:-3/R:1/Y:1)
rxn13500 | mycolic-acid-conglomeration-flux | cis-cyclopropane-methoxy-meroacid-1-mycolate <=> mycolate compounds (all) | not balanced as written (MI:C:-84/H:-167/M:1/O:-4/R:1/Y:1)
rxn13501 | mycolic-acid-conglomeration-flux | trans-cyclopropane-methoxy-meroacid-1-mycolate <=> mycolate compounds (all) | not balanced as written (MI:C:-86/H:-171/M:1/O:-4/R:1/Y:1)
rxn13502 | mycolic-acid-conglomeration-flux | methoxy-meroacid-2-mycolate <=> mycolate compounds (all) | not balanced as written (MI:C:-84/H:-167/M:1/O:-4/R:1/Y:1)
rxn13503 | mycolic-acid-conglomeration-flux | methoxy-meroacid-3-mycolate <=> mycolate compounds (all) | BiGG MYCFLUX6; not balanced as written (MI:C:-83/H:-165/M:1/O:-4/R:1/Y:1)
rxn13504 | mycolic-acid-conglomeration-flux | cis-cyclopropane-keto-meroacid-1-mycolate <=> mycolate compounds (all) | BiGG MYCFLUX7; not balanced as written (MI:C:-83/H:-163/M:1/O:-4/R:1/Y:1)
rxn13505 | mycolic-acid-conglomeration-flux | trans-cyclopropane-keto-meroacid-1-mycolate <=> mycolate compounds (all) | BiGG MYCFLUX8; not balanced as written (MI:C:-85/H:-167/M:1/O:-4/R:1/Y:1)
rxn13506 | mycolic-acid-conglomeration-flux | keto-meroacid-2-mycolate <=> mycolate compounds (all) | BiGG MYCFLUX9; not balanced as written (MI:C:-83/H:-163/M:1/O:-4/R:1/Y:1)